Centromeric alpha-satellite RNA
Homo sapiens, OmniPath curated lncRNA targets

Targets, direction not stated (2):
- CENPC (centromere protein C): lncrnadb; PMID 17623812
- INCENP (inner centromere protein): lncrnadb; PMID 17623812
